# GSTP1 (Glutathione S-transferase P, P09211), Homo sapiens

Lipid metabolism enzyme curated in SwissLipids (SLP:000001615). Curated reactions: 4.

1. 11(S)-hydroxy-14(S),15(S)-epoxy-(5Z,8Z,12E)-eicosatrienoate + glutathione => (11S,15S)-dihydroxy-14(R)-S-glutathionyl-(5Z,8Z,12E)-eicosatrienoate (RHEA:50261)
2. 1 glutathione + 1 prostaglandin A2 => 1 prostaglandin A2-S-(S)-glutathione (RHEA:50801)
3. 1 glutathione + 1 prostaglandin J2 => 1 prostaglandin J2-S-(R)-glutathione (RHEA:50805)
4. 1 prostaglandin J2 + 1 glutathione => 1 prostaglandin J2-S-(S)-glutathione (RHEA:50809)